Organism: Homo sapiens
Source: DisGeNet, disease

Members (34):
1. AFG3L2, ANO10, ATXN1, ATXN1L, ATXN2, ATXN7, CACNA1A, CACNA1G, CCDC88C, CIC, CWF19L1, ELOVL5, FOXC1, GFI1, GRID2, GRM1, MME, NOP56, PPP2R2B, PRKCG, RBM17, RUBCN, SCYL1, SNX14, SPTBN2, STUB1, SYT14, TDP2, TGM6, TRPC3, TTBK2, UBA5, VWA3B, WWOX

Category: Spinocerebellar Ataxia Type 2